A KEGG ortholog group

Functional classification
- KEGG Orthology (KO) > Brite Hierarchies > Protein families: genetic information processing > Membrane trafficking
- Membrane trafficking > Others > MARVEL domain-containing proteins

Name of this ortholog: CKLF-like MARVEL transmembrane domain-containing protein 1
KEGG ortholog K28039
Symbol: CMTM1

Genes in model organisms
- Homo sapiens (human): CMTM1
- Mus musculus (house mouse): Cmtm1
- Rattus norvegicus (rat): Cmtm1

Cross-references
- TC: 1.A.64.5.5

References
- Wang L et al. Molecular cloning and characterization of chemokine-like factor super family member 1 (CKLFSF1), a novel human gene with at least 23 alternative splicing  isoforms in testis tissue. Int J Biochem Cell Biol 36:1492-501 (2004) doi:10.1016/j.biocel.2003.11.017
